EC 2.4.1.155: alpha-1,6-mannosyl-glycoprotein 6-beta-N-acetylglucosaminyltransferase (BRENDA) (part 1 of 3)
Reaction: UDP-N-acetyl-D-glucosamine + 6-(2-[N-acetyl-beta-D-glucosaminyl]-alpha-D-mannosyl)-beta-D-mannosyl-R = UDP + 6-(2,6-bis[N-acetyl-beta-D-glucosaminyl]-alpha-D-mannosyl)-beta-D-mannosyl-R
Class: Transferases > Glycosyltransferases > Hexosyltransferases
Synonyms: acetylglucosaminyltransferase, uridine diphosphoacetylglucosamine-alpha-mannoside beta1-6-UDP-N-acetylglucosamine:alpha-mannoside-beta1,6 N-acetylglucosaminyltransferase, alpha-1,3(6)-mannosylglycoprotein beta-1,6-N-acetylglucosaminyltransferase, alpha-1,6-mannosyl-glycoprotein 6-beta-N-acetylglucosaminyltransferase, alpha-mannoside beta-1,6-N-acetylglucosaminyltransferase, beta N-acetylglucosaminyltransferase V, beta1, 6-N-acetylglucosaminyltransferase V, beta1,6-N-acetylglucosaminyltransferase, beta1,6-N-acetylglucosaminyltransferase V, beta1,6-N-acetylglucosaminyltransferase-V, Glc-NAcT-V, GlcNAcT-V, GlcNAcTase-V, glycosyltransferase, GnT-IV, GnT-IX, GnT-V, GnT-Va, GnT-VB, Golgi beta-1,4-mannosyl-glycoprotein 4-beta-N-acetylglucosaminyltransferase V, Golgi UCD-GlcNAc:N-acetylglucosaminyltransferase 5, Mgat5, N-acetylglucosaminyltransferase V, N-acetylglucosaminyltransferase Va, N-acetylglucosaminyltransferase-V, N-acetylglucosaminyltransferase-Va, N-acetylglucosaminyltransferase-Vb, N-acetylglucsaminyltransferase V, UDP-N-acetylglucosamine:a-mannoside beta-1,6-N-acetylglucosaminyltransferase
KEGG pathways: N-Glycan biosynthesis
MetaCyc pathways: complex N-linked glycan biosynthesis (vertebrates)

Schachter, H.; Brockhausen, I.; Hull, E. High-performance liquid chromatography assays for N-acetylglucosaminyltransferases involved in N- and O-glycan synthesis (1989), Methods Enzymol., 179, 351-397.
Organisms: Gallus gallus, Homo sapiens, Mesocricetus auratus, Mus musculus
Natural substrates and products: UDP-N-acetyl-D-glucosamine + N-acetyl-D-glucosaminyl-1,2-alpha-D-mannosyl-1,3(6)-(N-acetyl-D-glucosaminyl-1,2-alpha-D-mannosyl-1,6(3))-beta-D-mannosyl-1,4-N-acetyl-D-glucosaminyl-R -> UDP + N-acetyl-D-glucosaminyl-1,2-(N-acetyl-D-glucosaminyl-1,6)-1,2-alpha-D-mannosyl-1,3(6)-(N-acetyl-D-glucosaminyl-1,2-alpha-D-mannosyl-1,6(3))-beta-D-mannosyl-1,4-N-acetyl-D-glucosaminyl-R (enzyme requires prior action of N-acetylglucosaminyltransferase II which requires prior action of N-acetylglucosaminyltransferase I) [Gallus gallus, Mus musculus, Homo sapiens, Mesocricetus auratus]
Substrates and products: UDP-N-acetyl-D-glucosamine + N-acetyl-D-glucosaminyl-1,2-alpha-D-mannosyl-1,3(6)-(N-acetyl-D-glucosaminyl-1,2-alpha-D-mannosyl-1,6(3))-beta-D-mannosyl-1,4-N-acetyl-D-glucosaminyl-R -> UDP + N-acetyl-D-glucosaminyl-1,2-(N-acetyl-D-glucosaminyl-1,6)-1,2-alpha-D-mannosyl-1,3(6)-(N-acetyl-D-glucosaminyl-1,2-alpha-D-mannosyl-1,6(3))-beta-D-mannosyl-1,4-N-acetyl-D-glucosaminyl-R (no substrates are bisected N-glycans) [Gallus gallus, Mus musculus, Homo sapiens, Mesocricetus auratus]; UDP-N-acetyl-D-glucosamine + N-acetyl-D-glucosaminyl-1,2-alpha-mannosyl-1,6-beta-glucosyl-O-R -> UDP + N-acetyl-D-glucosaminyl-1,6-(N-acetyl-D-glucosaminyl-1,2)-alpha-mannosyl-1,6-beta-D-glucosyl-O-R (R: hydrophobic group, e.g. (CH2)7-CH3 or (CH2)8-COOCH3) [Mus musculus, Mesocricetus auratus]; UDP-N-acetyl-D-glucosamine + N-acetyl-D-glucosaminyl-1,2-alpha-mannosyl-1,6-beta-mannosyl-O-R -> UDP + N-acetyl-D-glucosaminyl-1,6-(N-acetyl-D-glucosaminyl-1,2)-alpha-mannosyl-1,6-beta-D-mannosyl-O-R (R: hydrophobic group, e.g. (CH2)8-COOCH3) [Mus musculus, Mesocricetus auratus]
Metals and ions: no requirement for Mn2+ [Gallus gallus, Mus musculus, Homo sapiens, Mesocricetus auratus]
KM: 0.18 mM for N-acetyl-D-glucosaminyl-1,2-alpha-mannosyl-1,6-beta-mannosyl-O-(CH2)-COOCH3 [Mesocricetus auratus]; 0.25 mM for N-acetyl-D-glucosamine [Mesocricetus auratus]
Source tissue: BW-5147 cell [Mus musculus]; cell culture [Mus musculus]; kidney [Mus musculus, Mesocricetus auratus]; myeloid cell line [Homo sapiens]; oviduct [Gallus gallus]
pH optimum: 6 (around) [Mesocricetus auratus]
Temperature optimum: 37 °C (assay at) [Gallus gallus, Mus musculus, Homo sapiens, Mesocricetus auratus]

Taniguchi, N.; Nishikawa, A.; Fujii, S.; Gu, J. Glycosyltransferase assays using pyridylaminated acceptors: N-acetylglucosaminyltransferase III, IV, and V (1989), Methods Enzymol., 179, 397-408.
Organisms: Rattus norvegicus
Substrates and products: UDP-N-acetyl-D-glucosamine + N-acetyl-D-glucosaminyl-1,2-alpha-D-mannosyl-1,3(6)-(N-acetyl-D-glucosaminyl-1,2-alpha-D-mannosyl-1,6(3))-beta-D-mannosyl-1,4-N-acetyl-D-glucosaminyl-R -> UDP + N-acetyl-D-glucosaminyl-1,2-(N-acetyl-D-glucosaminyl-1,6)-1,2-alpha-D-mannosyl-1,3(6)-(N-acetyl-D-glucosaminyl-1,2-alpha-D-mannosyl-1,6(3))-beta-D-mannosyl-1,4-N-acetyl-D-glucosaminyl-R (synthetic acceptor substrates)
Metals and ions: no requirement for Mn2+
KM: 7.6 mM for UDP-N-acetylglucosamine (+ pyridylaminated acceptor substrate)
Source tissue: brain; lung; small intestine; spleen; testis
pH optimum: 6.3
pH range: 6.25
Temperature optimum: 37 °C (assay at)

Cummings, R.D.; Trowbridge, I.S.; Kornfeld, S. A mouse lymphoma cell line resistant to the leukoagglutinating lectin from Phaseolus vulgaris is deficient in UDP-GlcNAc: alpha-D-mannoside beta 1,6 N-acetylglucosaminyltransferase (1982), J. Biol. Chem., 257, 13421-13427.
Organisms: Mus musculus
Natural substrates and products: UDP-N-acetyl-D-glucosamine + N-acetyl-D-glucosaminyl-1,2-alpha-D-mannosyl-1,3(6)-(N-acetyl-D-glucosaminyl-1,2-alpha-D-mannosyl-1,6(3))-beta-D-mannosyl-1,4-N-acetyl-D-glucosaminyl-R -> UDP + N-acetyl-D-glucosaminyl-1,2-(N-acetyl-D-glucosaminyl-1,6)-1,2-alpha-D-mannosyl-1,3(6)-(N-acetyl-D-glucosaminyl-1,2-alpha-D-mannosyl-1,6(3))-beta-D-mannosyl-1,4-N-acetyl-D-glucosaminyl-R (involved in biosynthesis of branched N-glycopeptides)
Substrates and products: UDP-N-acetyl-D-glucosamine + N-acetyl-D-glucosaminyl-1,2-alpha-D-mannosyl-1,3(6)-(N-acetyl-D-glucosaminyl-1,2-alpha-D-mannosyl-1,6(3))-beta-D-mannosyl-1,4-N-acetyl-D-glucosaminyl-R -> UDP + N-acetyl-D-glucosaminyl-1,2-(N-acetyl-D-glucosaminyl-1,6)-1,2-alpha-D-mannosyl-1,3(6)-(N-acetyl-D-glucosaminyl-1,2-alpha-D-mannosyl-1,6(3))-beta-D-mannosyl-1,4-N-acetyl-D-glucosaminyl-R (glycopeptides with sialic acid); UDP-N-acetyl-D-glucosamine + N-acetyl-D-glucosaminyl-1,2-alpha-D-mannosyl-1,3(6)-(N-acetyl-D-glucosaminyl-1,2-alpha-D-mannosyl-1,6(3))-beta-D-mannosyl-1,4-N-acetyl-D-glucosaminyl-R -> UDP + N-acetyl-D-glucosaminyl-1,2-(N-acetyl-D-glucosaminyl-1,6)-1,2-alpha-D-mannosyl-1,3(6)-(N-acetyl-D-glucosaminyl-1,2-alpha-D-mannosyl-1,6(3))-beta-D-mannosyl-1,4-N-acetyl-D-glucosaminyl-R (glycopeptides with sialic acid or galactose at non-reducing terminal); UDP-N-acetyl-D-glucosamine + N-acetyl-D-glucosaminyl-1,2-alpha-D-mannosyl-1,3(6)-(N-acetyl-D-glucosaminyl-1,2-alpha-D-mannosyl-1,6(3))-beta-D-mannosyl-1,4-N-acetyl-D-glucosaminyl-R -> UDP + N-acetyl-D-glucosaminyl-1,2-(N-acetyl-D-glucosaminyl-1,6)-1,2-alpha-D-mannosyl-1,3(6)-(N-acetyl-D-glucosaminyl-1,2-alpha-D-mannosyl-1,6(3))-beta-D-mannosyl-1,4-N-acetyl-D-glucosaminyl-R (transfers N-acetylglucosamine to C-6 of alpha-linked mannose residue with inversion of configuration at its anomeric center); UDP-N-acetyl-D-glucosamine + N-acetyl-D-glucosaminyl-1,2-alpha-D-mannosyl-1,3(6)-(N-acetyl-D-glucosaminyl-1,2-alpha-D-mannosyl-1,6(3))-beta-D-mannosyl-1,4-N-acetyl-D-glucosaminyl-R -> UDP + N-acetyl-D-glucosaminyl-1,2-(N-acetyl-D-glucosaminyl-1,6)-1,2-alpha-D-mannosyl-1,3(6)-(N-acetyl-D-glucosaminyl-1,2-alpha-D-mannosyl-1,6(3))-beta-D-mannosyl-1,4-N-acetyl-D-glucosaminyl-R (acceptor substrates are only branched mannose glycopeptides with non-reducing N-acetylglucosamine terminal residues); UDP-N-acetyl-D-glucosamine + N-acetyl-D-glucosaminyl-1,2-alpha-D-mannosyl-1,3(6)-(N-acetyl-D-glucosaminyl-1,2-alpha-D-mannosyl-1,6(3))-beta-D-mannosyl-1,4-N-acetyl-D-glucosaminyl-R -> UDP + N-acetyl-D-glucosaminyl-1,2-(N-acetyl-D-glucosaminyl-1,6)-1,2-alpha-D-mannosyl-1,3(6)-(N-acetyl-D-glucosaminyl-1,2-alpha-D-mannosyl-1,6(3))-beta-D-mannosyl-1,4-N-acetyl-D-glucosaminyl-R (acceptors are bi-antennary Asn-linked asialo-or agalacto-oligosaccharides containing N-acetylglucosamine at the non-reducing terminal)
Metals and ions: no requirement for Mn2+
Inhibitors (-): no inhibitor: EDTA
Localisation: membrane
Source tissue: BW-5147 cell
Temperature optimum: 37 °C (assay at)

Gu, J.; Nishikawa, A.; Tsuruoka, N.; Ohno, M.; Yamaguchi, N.; Kangawa, K.; Taniguchi, N. Purification and characterization of UDP-N-acetylglucosamine: alpha-6-D-mannoside beta 1-6N-acetylglucosaminyltransferase (N-acetylglucosaminyltransferase V) from a human lung cancer cell line (1993), J. Biochem., 113, 614-619.
Organisms: Homo sapiens
Natural substrates and products: UDP-N-acetyl-D-glucosamine + N-acetyl-D-glucosaminyl-1,2-alpha-D-mannosyl-1,3(6)-(N-acetyl-D-glucosaminyl-1,2-alpha-D-mannosyl-1,6(3))-beta-D-mannosyl-1,4-N-acetyl-D-glucosaminyl-R -> UDP + N-acetyl-D-glucosaminyl-1,2-(N-acetyl-D-glucosaminyl-1,6)-1,2-alpha-D-mannosyl-1,3(6)-(N-acetyl-D-glucosaminyl-1,2-alpha-D-mannosyl-1,6(3))-beta-D-mannosyl-1,4-N-acetyl-D-glucosaminyl-R (involved in biosynthesis of branched N-glycopeptides)
Substrates and products: UDP-N-acetyl-alpha-D-glucosamine + GlcNAcbeta(1->2)Manalpha(1->3)-[GlcNAcbeta(1->2)Manalpha(1->6)]-Manbeta(1->4)GlcNAcbeta(1->4)GlcNAc-pyridylamine -> ?; UDP-N-acetyl-D-glucosamine + N-acetyl-D-glucosaminyl-1,2-alpha-D-mannosyl-1,3(6)-(N-acetyl-D-glucosaminyl-1,2-alpha-D-mannosyl-1,6(3))-beta-D-mannosyl-1,4-N-acetyl-D-glucosaminyl-R -> UDP + N-acetyl-D-glucosaminyl-1,2-(N-acetyl-D-glucosaminyl-1,6)-1,2-alpha-D-mannosyl-1,3(6)-(N-acetyl-D-glucosaminyl-1,2-alpha-D-mannosyl-1,6(3))-beta-D-mannosyl-1,4-N-acetyl-D-glucosaminyl-R (best substrates are bi- and tri-antennary acceptors); UDP-N-acetyl-D-glucosamine + N-acetyl-D-glucosaminyl-1,2-alpha-D-mannosyl-1,3(6)-(N-acetyl-D-glucosaminyl-1,2-alpha-D-mannosyl-1,6(3))-beta-D-mannosyl-1,4-N-acetyl-D-glucosaminyl-R -> UDP + N-acetyl-D-glucosaminyl-1,2-(N-acetyl-D-glucosaminyl-1,6)-1,2-alpha-D-mannosyl-1,3(6)-(N-acetyl-D-glucosaminyl-1,2-alpha-D-mannosyl-1,6(3))-beta-D-mannosyl-1,4-N-acetyl-D-glucosaminyl-R (glycopeptides with sialic acid or galactose at non-reducing terminal); UDP-N-acetyl-D-glucosamine + N-acetyl-D-glucosaminyl-1,2-alpha-D-mannosyl-1,3(6)-(N-acetyl-D-glucosaminyl-1,2-alpha-D-mannosyl-1,6(3))-beta-D-mannosyl-1,4-N-acetyl-D-glucosaminyl-R -> UDP + N-acetyl-D-glucosaminyl-1,2-(N-acetyl-D-glucosaminyl-1,6)-1,2-alpha-D-mannosyl-1,3(6)-(N-acetyl-D-glucosaminyl-1,2-alpha-D-mannosyl-1,6(3))-beta-D-mannosyl-1,4-N-acetyl-D-glucosaminyl-R (specificity study with various pyridylaminated sugar chains); UDP-N-acetyl-D-glucosamine + N-acetyl-D-glucosaminyl-1,2-alpha-D-mannosyl-1,3(6)-(N-acetyl-D-glucosaminyl-1,2-alpha-D-mannosyl-1,6(3))-beta-D-mannosyl-1,4-N-acetyl-D-glucosaminyl-R -> UDP + N-acetyl-D-glucosaminyl-1,2-(N-acetyl-D-glucosaminyl-1,6)-1,2-alpha-D-mannosyl-1,3(6)-(N-acetyl-D-glucosaminyl-1,2-alpha-D-mannosyl-1,6(3))-beta-D-mannosyl-1,4-N-acetyl-D-glucosaminyl-R (acceptor substrates are only branched mannose glycopeptides with non-reducing N-acetylglucosamine terminal residues)
Metals and ions: no requirement for Mn2+
KM: 0.133 mM for GlcNAcbeta(1->2)Manalpha(1->3)-[GlcNAcbeta(1->2)Manalpha(1->6)]-Manbeta(1->4)GlcNAcbeta(1->4)GlcNAc-pyridylamine; 3.5 mM for UDP-N-acetylglucosamine
Specific activity: 0.139 µmol/min/mg
Localisation: soluble
Source tissue: lung (QC, small lung cancer cell line)
Subunits: monomer (1 * 73000, SDS-PAGE)
Molecular weight: 73000 Da (HPLC-gel filtration)
Purification: partial

Palcic, M.M.; Ripka, J.; Kaur, K.J.; Shoreibah, M.; Hindsgaul, O.; Pierce, M. Regulation of N-acetylglucosaminyltransferase V activity. Kinetic comparisons of parental, Rous sarcoma virus-transformed BHK, and L-phytohemagglutinin-resistant BHK cells using synthetic substrates and an inhibitory substrate analog (1990), J. Biol. Chem., 265, 6759-6769.
Organisms: Mesocricetus auratus
Protein: hamster
Natural substrates and products: UDP-N-acetyl-D-glucosamine + N-acetyl-D-glucosaminyl-1,2-alpha-D-mannosyl-1,3(6)-(N-acetyl-D-glucosaminyl-1,2-alpha-D-mannosyl-1,6(3))-beta-D-mannosyl-1,4-N-acetyl-D-glucosaminyl-R -> UDP + N-acetyl-D-glucosaminyl-1,2-(N-acetyl-D-glucosaminyl-1,6)-1,2-alpha-D-mannosyl-1,3(6)-(N-acetyl-D-glucosaminyl-1,2-alpha-D-mannosyl-1,6(3))-beta-D-mannosyl-1,4-N-acetyl-D-glucosaminyl-R (involved in biosynthesis of branched N-glycopeptides)
Substrates and products: UDP-N-acetyl-D-glucosamine + N-acetyl-D-glucosaminyl-1,2-alpha-D-mannosyl-1,3(6)-(N-acetyl-D-glucosaminyl-1,2-alpha-D-mannosyl-1,6(3))-beta-D-mannosyl-1,4-N-acetyl-D-glucosaminyl-R -> UDP + N-acetyl-D-glucosaminyl-1,2-(N-acetyl-D-glucosaminyl-1,6)-1,2-alpha-D-mannosyl-1,3(6)-(N-acetyl-D-glucosaminyl-1,2-alpha-D-mannosyl-1,6(3))-beta-D-mannosyl-1,4-N-acetyl-D-glucosaminyl-R (synthetic acceptor substrates)
Metals and ions: no requirement for Mn2+
Inhibitors (-): N-Acetyl-D-glucosaminyl-1,2-alpha-6-deoxy-mannosyl-1,6-beta-D-glucosyl-O-(CH2)7-CH3
Ki: 0.06-0.077 mM for N-Acetyl-D-glucosaminyl-1,2-alpha-6-deoxy-mannosyl-1,6-beta-D-glucosyl-O-(CH2)7-CH3
KM: 1.1-1.2 mM for UDP-N-acetylglucosamine
Localisation: membrane; microsome
Source tissue: BHK-21 cell (native BHK-21/c13 cells, cells transformed with Rous sarcoma virus, i.e. RS-BHK-cells, and lectin-resistant cell-lines LP 1.6 and 3.3); kidney
Temperature optimum: 37 °C (assay at)

Khan, S.H.; Crawley, S.C.; Kanie, O.; Hindsgaul, O. A trisaccharide acceptor analog for N-acetylglucosaminyltransferase V which binds to the enzyme but sterically precludes the transfer reaction (1993), J. Biol. Chem., 268, 2468-2473.
Organisms: Mesocricetus auratus
Reaction and mechanism: UDP-N-acetyl-alpha-D-glucosamine + beta-D-GlcNAc-(1->2)-[beta-D-GlcNAc-(1->4)]-alpha-D-Man-(1->3)-[beta-D-GlcNAc-(1->2)-alpha-D-Man-(1->6)]-beta-D-Man-(1->4)-beta-D-GlcNAc-(1->4)-beta-D-GlcNAc-N-Asn-[protein] = UDP + beta-D-GlcNAc-(1->2)-[beta-D-GlcNAc-(1->4)]-alpha-D-Man-(1->3)-[beta-D-GlcNAc-(1->2)-[beta-D-GlcNAc-(1->6)]-alpha-D-Man-(1->6)]-beta-D-Man-(1->4)-beta-D-GlcNAc-(1->4)-beta-D-GlcNAc-N-Asn-[protein] (mechanism)
Substrates and products: UDP-N-acetyl-D-glucosamine + N-acetyl-D-glucosaminyl-1,2-alpha-4-deoxy-mannosyl-1,6-beta-glucosyl-O-(CH2)7-CH3 -> UDP + N-acetyl-D-glucosaminyl-1,6-(N-acetyl-D-glucosaminyl-1,2)-alpha-4-deoxy-mannosyl-1,6-beta-D-mannosyl-O-(CH2)7-CH3 (good substrate); UDP-N-acetyl-D-glucosamine + N-acetyl-D-glucosaminyl-1,2-alpha-D-mannosyl-1,3(6)-(N-acetyl-D-glucosaminyl-1,2-alpha-D-mannosyl-1,6(3))-beta-D-mannosyl-1,4-N-acetyl-D-glucosaminyl-R -> UDP + N-acetyl-D-glucosaminyl-1,2-(N-acetyl-D-glucosaminyl-1,6)-1,2-alpha-D-mannosyl-1,3(6)-(N-acetyl-D-glucosaminyl-1,2-alpha-D-mannosyl-1,6(3))-beta-D-mannosyl-1,4-N-acetyl-D-glucosaminyl-R; UDP-N-acetyl-D-glucosamine + N-acetyl-D-glucosaminyl-1,2-alpha-mannosyl-1,6-beta-glucosyl-O-R -> UDP + N-acetyl-D-glucosaminyl-1,6-(N-acetyl-D-glucosaminyl-1,2)-alpha-mannosyl-1,6-beta-D-glucosyl-O-R (best substrate); UDP-N-acetyl-D-glucosamine + N-acetyl-D-glucosaminyl-1,2-alpha-mannosyl-1,6-beta-glucosyl-O-R -> UDP + N-acetyl-D-glucosaminyl-1,6-(N-acetyl-D-glucosaminyl-1,2)-alpha-mannosyl-1,6-beta-D-glucosyl-O-R (R: hydrophobic group, e.g. (CH2)7-CH3)
Inhibitors (-): N-Acetyl-D-glucosaminyl-1,2-alpha-4-O-methyl-mannosyl-1,6-beta-D-glucosyl-O-(CH2)7-CH3; N-Acetyl-D-glucosaminyl-1,2-alpha-6-deoxy-mannosyl-1,6-beta-D-glucosyl-O-(CH2)7-CH3 (kinetics)
Ki: 0.014 mM for N-Acetyl-D-glucosaminyl-1,2-alpha-4-O-methyl-mannosyl-1,6-beta-D-glucosyl-O-(CH2)7-CH3; 0.063 mM for N-Acetyl-D-glucosaminyl-1,2-alpha-6-deoxy-mannosyl-1,6-beta-D-glucosyl-O-(CH2)7-CH3
KM: kinetic study; 0.023 mM for N-acetyl-D-glucosaminyl-1,2-alpha-mannosyl-1,6-beta-glucosyl-O-(CH2)7-CH3; 0.036 mM for N-acetyl-D-glucosaminyl-1,2-alpha-mannosyl-1,6-beta-glucosyl-O-(CH2)7-CH3; 0.074 mM for N-acetyl-D-glucosaminyl-1,2-alpha-4-deoxy-mannosyl-1,6-beta-D-glucosyl-O-(CH2)7-CH3; 0.66-0.7 mM for UDP-N-acetylgucosamine (cosubstrate: N-acetyl-D-glucosaminyl-1,2-alpha-6-deoxy- (or-4-O-methyl-) mannosyl-1,6-beta-D-glucosyl-O-(CH2)7-CH3); 1.1-1.2 mM for UDP-N-acetylglucosamine (cosubstrate: N-acetyl-D-glucosaminyl-1,2-alpha-mannosyl-1,6-beta-glucosyl-O-(CH2)7-CH3); 1.4 mM for UDP-N-acetylgucosamine (cosubstrate: N-acetyl-D-glucosaminyl-1,2-alpha-4-deoxy-mannosyl-1,6-beta-D-glucosyl-O-(CH2)7-CH3)
Localisation: membrane
Source tissue: kidney
Temperature optimum: 37 °C (assay at)
Purification: partial

Hindsgaul, O.; Kaur, K.J.; Srivastava, G.; Blaszcyk-Thurin, M.; Crawley, S.C.; Heerze, L.D.; Palcic, M.M. Evaluation of deoxygenated oligosaccharide acceptor analogs as specific inhibitors of glycosyltransferases (1991), J. Biol. Chem., 266, 17858-17862.
Organisms: Mesocricetus auratus
Substrates and products: UDP-N-acetyl-D-glucosamine + N-acetyl-D-glucosaminyl-1,2-alpha-D-mannosyl-1,3(6)-(N-acetyl-D-glucosaminyl-1,2-alpha-D-mannosyl-1,6(3))-beta-D-mannosyl-1,4-N-acetyl-D-glucosaminyl-R -> UDP + N-acetyl-D-glucosaminyl-1,2-(N-acetyl-D-glucosaminyl-1,6)-1,2-alpha-D-mannosyl-1,3(6)-(N-acetyl-D-glucosaminyl-1,2-alpha-D-mannosyl-1,6(3))-beta-D-mannosyl-1,4-N-acetyl-D-glucosaminyl-R; UDP-N-acetyl-D-glucosamine + N-acetyl-D-glucosaminyl-1,2-alpha-mannosyl-1,6-beta-glucosyl-O-R -> UDP + N-acetyl-D-glucosaminyl-1,6-(N-acetyl-D-glucosaminyl-1,2)-alpha-mannosyl-1,6-beta-D-glucosyl-O-R (R: hydrophobic group, e.g. (CH2)7-CH3)
Inhibitors (-): N-Acetyl-D-glucosaminyl-1,2-alpha-6-deoxy-mannosyl-1,6-beta-D-glucosyl-O-(CH2)7-CH3 (competitive)
Ki: 0.063 mM for N-Acetyl-D-glucosaminyl-1,2-alpha-6-deoxy-mannosyl-1,6-beta-D-glucosyl-O-(CH2)7-CH3
Localisation: membrane
Source tissue: kidney
Temperature optimum: 37 °C (assay at)
Purification: partial

Shoreibah, M.; Hindsgaul, O.; Pierce, M. Purification and characterization of rat kidney UDP-N-acetylglucosamine: alpha-6-D-mannoside beta-1,6-N-acetylglucosaminyltransferase (1992), J. Biol. Chem., 267, 2920-2927.
Organisms: Rattus norvegicus
Substrates and products: UDP-N-acetyl-D-glucosamine + N-acetyl-D-glucosaminyl-1,2-alpha-D-mannosyl-1,3(6)-(N-acetyl-D-glucosaminyl-1,2-alpha-D-mannosyl-1,6(3))-beta-D-mannosyl-1,4-N-acetyl-D-glucosaminyl-R -> UDP + N-acetyl-D-glucosaminyl-1,2-(N-acetyl-D-glucosaminyl-1,6)-1,2-alpha-D-mannosyl-1,3(6)-(N-acetyl-D-glucosaminyl-1,2-alpha-D-mannosyl-1,6(3))-beta-D-mannosyl-1,4-N-acetyl-D-glucosaminyl-R; UDP-N-acetyl-D-glucosamine + N-acetyl-D-glucosaminyl-1,2-alpha-mannosyl-1,6-beta-mannosyl-O-(CH2)8COOCH3 -> UDP + N-acetyl-D-glucosaminyl-1,6-(N-acetyl-D-glucosaminyl-1,2)-alpha-mannosyl-1,6-beta-D-mannosyl-O-(CH2)8COOCH3
Metals and ions: no requirement for Mn2+; no requirement for Mn2+, Mg2+, Ca2+; NaCl (activation, 0.2 M)
Activators (+): glycerol (activation and stabilization, 20%); Immunoglobulin G (activation and stabilization, 0.5 mg/ml); NaCl (stabilizes and enhances activity, 0.2 M); Triton X-100 (activation, 1.0-1.5%)
Inhibitors (-): no inhibitor: EDTA; N-Acetyl-D-glucosaminyl-1,2-alpha-6-deoxy-mannosyl-1,6-beta-D-glucosyl-O-(CH2)8-COOCH3
Ki: 0.141 mM for N-Acetyl-D-glucosaminyl-1,2-alpha-6-deoxy-mannosyl-1,6-beta-D-glucosyl-O-(CH2)8-COOCH3
KM: 0.087 mM for N-acetyl-D-glucosaminyl-1,2-alpha-mannosyl-1,6-beta-mannosyl-O-(CH2)8COOCH3; 11 mM for UDP-N-acetylglucosamine
Specific activity: 1.22 µmol/min/mg
Localisation: membrane
Source tissue: kidney
Subunits: rat kidney enzyme appears as doublet of MW 69000 and 75000 on SDS-PAGE
Molecular weight: 69000 Da (SDS-PAGE, 2 bands: 69000 and 75000); 75000 Da (SDS-PAGE, 2 bands: 69000 and 75000)
pH optimum: 6.5-7
Stability: glycerol, 20%, stabilizes and enhances activity; immunoglobulin G, 0.5 mg/ml, stabilizes and enhances activity; NaCl, 0.2 M, stabilizes and enhances activity
Storage: 4°C, several months in 20% glycerol

Granovsky, M.; Fode, C.; Warren, C.E.; Campbell, R.M.; Marth, J.D.; Pierce, M.; Fregien, N.; Dennis, J.W. GlcNAc-transferase V and core 2 GlcNAc-transferase expression in the developing mouse embryo (1995), Glycobiology, 5, 797-806.
Organisms: Mus musculus
Source tissue: brain; central nervous system (of the embryo); embryo; gonad (of the adult); kidney (of the embryo); respiratory epithelium (of the embryo); skin (of the embryo); small intestine (of the embryo)

Khan, S.H.; Duus, J.O.; Crawley, S.C.; Palcic, M.M.; Hindsgaul, O. Acceptor-substrate recognition by N-acetylglucosaminyltransferase-V: role of the mannose residue in beta-DGlcNAc(1->2)alpha-DMan(1->6)beta-DGlcOR (1994), Tetrahedron, 5, 2415-2435.
Organisms: Mesocricetus auratus
Natural substrates and products: UDP-N-acetyl-D-glucosamine + N-acetyl-D-glucosaminyl-1,2-alpha-D-mannosyl-1,3(6)-(N-acetyl-D-glucosaminyl-1,2-alpha-D-mannosyl-1,6(3))-beta-D-mannosyl-1,4-N-acetyl-D-glucosaminyl-R -> UDP + N-acetyl-D-glucosaminyl-1,2-(N-acetyl-D-glucosaminyl-1,6)-1,2-alpha-D-mannosyl-1,3(6)-(N-acetyl-D-glucosaminyl-1,2-alpha-D-mannosyl-1,6(3))-beta-D-mannosyl-1,4-N-acetyl-D-glucosaminyl-R (biosynthesis of cell-surface ASSN-linked oligosaccharides)
Substrates and products: UDP-N-acetyl-D-glucosamine + N-acetyl-D-glucosaminyl-1,6-beta-glucosaminyl-O-(CH2)7-CH3 -> UDP + ?

Korczak, B.; Le, T.; Elowe, S.; Datti, A.; Dennis, J.W. Minimal catalytic domain of N-acetylglucosaminyltransferase V (2000), Glycobiology, 10, 595-599.
Organisms: Mus musculus
Specific activity: 0.0015-0.031 µmol/min/mg; 0.03-0.06 µmol/min/mg (Q39-740 mutant)
pH optimum: 6-6.7
Temperature optimum: 42 °C (2fold increase as compared to 37°C)
Thermal stability: 4 °C (stable for 2 months)
Storage: -20°C stable for 2 months
Cloning: wild type enzyme and several N- and C-terminal deletions, fusion to protein A from Staphylococcus aurus

Park, C.; Jin, U.H.; Lee, Y.C.; Cho, T.J.; Kim, C.H. Characterization of UDP-N-acetylglucosamine:alpha-6-D-mannoside beta-1,6-N-Acetylglucosaminyltransferase V from a Human Hepatoma Cell Line Hep3B (1999), Arch. Biochem. Biophys., 367, 281-288.
Organisms: Homo sapiens
Substrates and products: UDP-N-acetyl-D-glucosamine + N-acetyl-D-glucosaminyl-1,2-alpha-D-mannosyl-1,3(6)-(N-acetyl-D-glucosaminyl-1,2-alpha-D-mannosyl-1,6(3))-beta-D-mannosyl-1,4-N-acetyl-D-glucosaminyl-R -> UDP + N-acetyl-D-glucosaminyl-1,2-(N-acetyl-D-glucosaminyl-1,6)-1,2-alpha-D-mannosyl-1,3(6)-(N-acetyl-D-glucosaminyl-1,2-alpha-D-mannosyl-1,6(3))-beta-D-mannosyl-1,4-N-acetyl-D-glucosaminyl-R (most active towards biantennary sugars)
Metals and ions: Mn2+ (1 mM stimulates)
Inhibitors (-): ADP-N-acetylglucosamine (20 mM); CDP-N-acetylglucosamine (20 mM); Fe3+ (1 mM inhibits); GDP-N-acetylglucosamine (20 mM); N-bromosuccinimide (1 mM inhibits); TDP-N-acetylglucosamine (20 mM)
KM: 5.8 mM for UDP-N-acetylglucosamine
Specific activity: 110 µmol/min/mg
Source tissue: colonic cancer cell line; HEP-3B cell
Post-translational modification: glycoprotein
Variants: A592G (increased specific activity); T555R (increased specific activity); V375L (increased specific activity)
Molecular weight: 65000 Da (native PAGE); 67000 Da (SDS-PAGE)
pH optimum: 6.5
Temperature optimum: 50 °C
pH stability: 4.5-10.5 (stable for 24 h at 4°C)

Saito, T.; Miyoshi, E.; Sasai, K.; Nakano, N.; Eguchi, H.; Honke, K.; Taniguchi, N. A secreted type of beta 1,6-N-acetylglucosaminyltransferase V (GnT-V) induces tumor angiogenesis without mediation of glycosylation: a novel function of GnT-V distinct from the original glycosyltransferase activity (2002), J. Biol. Chem., 277, 17002-17008.
Organisms: Homo sapiens
Natural substrates and products: UDP-N-acetyl-D-glucosamine + N-acetyl-D-glucosaminyl-1,2-alpha-D-mannosyl-1,3(6)-(N-acetyl-D-glucosaminyl-1,2-alpha-D-mannosyl-1,6(3))-beta-D-mannosyl-1,4-N-acetyl-D-glucosaminyl-R -> UDP + N-acetyl-D-glucosaminyl-1,2-(N-acetyl-D-glucosaminyl-1,6)-1,2-alpha-D-mannosyl-1,3(6)-(N-acetyl-D-glucosaminyl-1,2-alpha-D-mannosyl-1,6(3))-beta-D-mannosyl-1,4-N-acetyl-D-glucosaminyl-R (promotes angiogenesis in vitro and in vivo at physiological concentrations)
Localisation: soluble
Purification: GnT-Vdelta73, GnT-Vdelta233, GnT-Vdelta436 and GnT-Vdelta188

Sasai, K.; Ikeda, Y.; Eguchi, H.; Tsuda, T.; Honke, K.; Taniguchi, N. The action of N-acetylglucosaminyltransferase-V is prevented by the bisecting GlcNAc residue at the catalytic step (2002), FEBS Lett., 522, 151-155.
Organisms: Homo sapiens
Substrates and products: UDP-N-acetyl-D-glucosamine + N-acetyl-D-glucosaminyl-1,2-alpha-D-mannosyl-1,3(6)-(N-acetyl-D-glucosaminyl-1,2-alpha-D-mannosyl-1,6(3))-beta-D-mannosyl-1,4-N-acetyl-D-glucosaminyl-R -> UDP + N-acetyl-D-glucosaminyl-1,2-(N-acetyl-D-glucosaminyl-1,6)-1,2-alpha-D-mannosyl-1,3(6)-(N-acetyl-D-glucosaminyl-1,2-alpha-D-mannosyl-1,6(3))-beta-D-mannosyl-1,4-N-acetyl-D-glucosaminyl-R (enzyme also uses bisected oligosaccharides)
KM: 0.18 mM for N-acetyl-D-glucosaminyl-1,2-alpha-D-mannosyl-1,3(6)-(N-acetyl-D-glucosaminyl-1,2-alpha-D-mannosyl-1,6(3))-beta-D-mannosyl-1,4-N-acetyl-D-glucosaminyl-R; 6 mM for UDP-N-acetylglucosamine

Sasai, K.; Ikeda, Y.; Fujii, T.; Tsuda, T.; Taniguchi, N. UDP-GlcNAc concentration is an important factor in the biosynthesis of beta1,6-branched oligosaccharides: Regulation based on the kinetic properties of N-acetylglucosaminyltransferase V (2002), Glycobiology, 12, 119-127.
Organisms: Homo sapiens
Substrates and products: ADP-glucose, CDP-glucose and GDP-glucose do not act as glycosyl donor; TDP-glucose + N-acetyl-D-glucosaminyl-1,2-alpha-D-mannosyl-1,3(6)-(N-acetyl-D-glucosaminyl-1,2-alpha-D-mannosyl-1,6(3))-beta-D-mannosyl-1,4-N-acetyl-D-glucosaminyl-R -> TDP + ?; UDP-glucose + N-acetyl-D-glucosaminyl-1,2-alpha-D-mannosyl-1,3(6)-(N-acetyl-D-glucosaminyl-1,2-alpha-D-mannosyl-1,6(3))-beta-D-mannosyl-1,4-N-acetyl-D-glucosaminyl-R -> UDP + ?; UDP-N-acetyl-D-glucosamine + N-acetyl-D-glucosaminyl-1,2-alpha-D-mannosyl-1,3(6)-(N-acetyl-D-glucosaminyl-1,2-alpha-D-mannosyl-1,6(3))-beta-D-mannosyl-1,4-N-acetyl-D-glucosaminyl-R -> UDP + N-acetyl-D-glucosaminyl-1,2-(N-acetyl-D-glucosaminyl-1,6)-1,2-alpha-D-mannosyl-1,3(6)-(N-acetyl-D-glucosaminyl-1,2-alpha-D-mannosyl-1,6(3))-beta-D-mannosyl-1,4-N-acetyl-D-glucosaminyl-R
KM: 0.13 mM for N-acetyl-D-glucosaminyl-1,2-alpha-D-mannosyl-1,3(6)-(N-acetyl-D-glucosaminyl-1,2-alpha-D-mannosyl-1,6(3))-beta-D-mannosyl-1,4-N-acetyl-D-glucosaminyl-R (with TDP-glucose); 0.15 mM for N-acetyl-D-glucosaminyl-1,2-alpha-D-mannosyl-1,3(6)-(N-acetyl-D-glucosaminyl-1,2-alpha-D-mannosyl-1,6(3))-beta-D-mannosyl-1,4-N-acetyl-D-glucosaminyl-R (with UDP-N-acetylglucosamine); 0.23 mM for N-acetyl-D-glucosaminyl-1,2-alpha-D-mannosyl-1,3(6)-(N-acetyl-D-glucosaminyl-1,2-alpha-D-mannosyl-1,6(3))-beta-D-mannosyl-1,4-N-acetyl-D-glucosaminyl-R (with UDP-glucose); 2.9 mM for UDP-glucose; 2.9 mM for TDP-glucose; 4 mM for UDP-N-acetylglucosamine (BVVdelta188 mutant); 4.6 mM for UDP-N-acetylglucosamine (BVVdelta73 mutant)
Specific activity: 0.0036 µmol/min/mg (BVVDELTA73 mutant); 0.004 µmol/min/mg (BVVDELTA188 mutant)
Localisation: soluble (fusion with signal peptide from baculoviral protein to permit secretion into medium)
Molecular weight: 70000 Da (SDS-PAGE, BVVdelta188); 85000 Da (SDS-PAGE, BVVdelta73)
Cloning: fusion with signal peptide from baculoviral protein to permit secretion into medium, BVVdelta73 and BVV delta188

Takamatsu, S.; Inoue, N.; Katsumata, T.; Nakamura, K.; Fujibayashi, Y.; Takeuchi, M. The relationship between the branch-forming glycosyltransferases and cell surface sugar chain structures (2005), Biochemistry, 44, 6343-6349.
Organisms: Homo sapiens
Source tissue: A-549 cell; BALL-1 cell; BeWo cell; Caco-2 cell; EoL-1 cell; HEL cell; HeLa-S3 cell; Hep-G2 cell; HL-60 cell; HMCB cell; HuO-3N1 cell; KU-812 cell; MOLT-4 cell; NAMALWA cell; OS-RC-2 cell; T-24 cell; THP-1 cell; YMB-1 cell
Names used: GlcNAcTase-V

Guo, P.; Wang, Q.Y.; Guo, H.B.; Shen, Z.H.; Chen, H.L. N-acetylglucosaminyltransferase V modifies the signaling pathway of epidermal growth factor receptor (2004), Cell. Mol. Life Sci., 61, 1795-1804.
Organisms: Homo sapiens
Protein: expression in human H7721 hepatocarcinoma cells
Natural substrates and products: UDP-N-acetyl-D-glucosamine + epidermal growth factor receptor -> UDP + N-acetylglucosamine-beta-1,6-mannose-alpha-1,3-branch of epidermal growth factor receptor
Application: biotechnology (transfection of sense cDNA of enzyme results in increase in the N-acetylglucosamine-beta1,6-mannose-alpha1,3-branch of epidermal growth factor receptor. Transfection with antisense CDNA of enzyme rsults in reverse reaction. Altered expression of enzyme will change the glycan structure and function of epidermal growth factor receptor, which may modify downstream signal transduction)

Chakraborty, A.K.; Pawelek, J.M. GnT-V, macrophage and cancer metastasis: a common link (2003), Clin. Exp. Metastasis, 20, 365-373.
Organisms: Homo sapiens
Source tissue: macrophage fusion hybrids with Cloudman S91 mouse melanoma cells
Application: medicine (link between elevated expression of enzyme and malignant transformation, macrophage fusion hybrids with Cloudman S91 mouse melanoma cells are highly metastatic in vivo, motile in vitro and express macrophage-associated traits of increased enzyme activity, beta1,6-branching and polylactosamine content)

Kaneko, M.; Alvarez-Manilla, G.; Kamar, M.; Lee, I.; Lee, J.K.; Troupe, K.; Zhang, W.; Osawa, M.; Pierce, M. A novel beta(1,6)-N-acetylglucosaminyltransferase V (GnT-VB)(1) (2003), FEBS Lett., 554, 515-519.
Organisms: Homo sapiens
Protein: MGAT5 (Q09328)
Substrates and products: synthesis of N-linked beta(1,6)-branched glykans
Metals and ions: MnCl2 (up to 3fold stimulation)
Names used: GnT-VB; Mgat5

Kamar, M.; Alvarez-Manilla, G.; Abney, T.; Azadi, P.; Kumar Kolli, V.S.; Orlando, R.; Pierce, M. Analysis of the site-specific N-glycosylation of beta1,6 N-acetylglucosaminyltransferase V (2004), Glycobiology, 14, 583-592.
Organisms: Homo sapiens
Protein: expression in CHO cells
Post-translational modification: glycoprotein (amino acids N334, N433 and N447 are glycosylated. N334 contains a biantennary structure with one or two terminating sialic acids. N433 and N447 contain structures that range from biantennary with two sialic acids to tetraantennary terminating with four sialic acids)

Dawson, G.; Moskal, J.R.; Dawson, S.A. Transfection of 2,6 and 2,3-sialyltransferase genes and GlcNAc-transferase genes into human glioma cell line U-373 MG affects glycoconjugate expression and enhances cell death (2004), J. Neurochem., 89, 1436-1444.
Organisms: Homo sapiens
Protein: induction of enzyme in hepatoma cells by treatment with retinoic acid and 1alpha2,5-dihydroxyvitamin D3, repression of enzyme by treatment with dimethyl sulfoxide or cytosine-arabinoside
Substrates and products: UDP-GlcNAc + GlcNAc-beta(1-2)Man-alpha(1-3)(GlcNAc-beta(1-2)Man-alpha(1-4))Man-beta(1-4)GlcNAc-2-amino pyridine -> ?
KM: 1.28 mM for GlcNAc-beta(1-2)Man-alpha(1-3)(GlcNAc-beta(1-2)Man-alpha(1-4))Man-beta(1-4)GlcNAc-2-amino pyridine (Hep2G cell, pH 7.0, 37°C); 2.4 mM for GlcNAc-beta(1-2)Man-alpha(1-3)(GlcNAc-beta(1-2)Man-alpha(1-4))Man-beta(1-4)GlcNAc-2-amino pyridine (Hep3B cell, pH 7.0, 37°C); 4.5 mM for UDP-GlcNAc (Hep3B cell, pH 7.0, 37°C); 5.8 mM for UDP-GlcNAc (Hep2G cell, pH 7.0, 37°C)
Source tissue: HEP-3B cell; Hep-G2 cell; hepatocyte (primary); liver
pH optimum: 6.5
Temperature optimum: 50 °C

Tomiie, M.; Isaka, S.; Miyoshi, E.; Taniguchi, N.; Kimura, T.; Ogita, K.; Tsutsui, T.; Shimoya, K.; Nakagawa, T.; Kondo, A.; Koyama, M.; Murata, Y. Elevated expression of N-acetylglucosaminyltransferase V in first trimester human placenta (2005), Biochem. Biophys. Res. Commun., 330, 999-1004.
Organisms: Homo sapiens
Source tissue: placenta (localized in the trophoblast layer. Both protein expression and the enzyme activity of GnT-V in first trimester placentas are higher than those at term. These results suggest that GnT-V would contribute to placentation in the early phase of pregnancy, possibly regulating the process of invasion of trophoblast cells)
Names used: GnT-V; N-acetylglucosaminyltransferase V